Automatic matches of the figure's words to Homo sapiens gene names (unchecked): FPGT, GOLGA6A

Caption: Part of the biosynthetic pathway of extended C25,C25-archaeal membrane lipids in A. pernix (A) and the reaction catalyzed by PcrB from B. subtilis (B).
Paper: Construction of an artificial biosynthetic pathway for hyperextended archaeal membrane lipids in the bacterium Escherichia coli. Ryo Yoshida, et al. Synth Biol (Oxf). 2020;5(1):ysaa018. PMC7680562, F1
Pathway figure: Part of the biosynthetic pathway of extended C25,C25-archaeal membrane lipids in A
